N(6),N(6)-dimethyl-L-lysyl(9)-[histone H3] (cpd42897) in ModelSEED biochemistry

Formed in:
- O2 + 2-Oxoglutarate + N(6),N(6),N(6)-trimethyl-L-lysyl(9)-[histone H3] <=> CO2 + Succinate + Formaldehyde + N(6),N(6)-dimethyl-L-lysyl(9)-[histone H3] (rxn54820)
- S-Adenosyl-L-methionine + N(6)-methyl-L-lysyl(9)-[histone H3] <=> S-Adenosyl-homocysteine + H+ + N(6),N(6)-dimethyl-L-lysyl(9)-[histone H3] (rxn54840)
- 2 S-Adenosyl-L-methionine + L-lysyl(9)-[histone H3] <=> 2 S-Adenosyl-homocysteine + 2 H+ + N(6),N(6)-dimethyl-L-lysyl(9)-[histone H3] (rxn55686)
Consumed in:
- 2 O2 + 2 2-Oxoglutarate + N(6),N(6)-dimethyl-L-lysyl(9)-[histone H3] <=> 2 CO2 + 2 Succinate + 2 Formaldehyde + L-lysyl(9)-[histone H3] (rxn54816)
- O2 + 2-Oxoglutarate + N(6),N(6)-dimethyl-L-lysyl(9)-[histone H3] <=> CO2 + Succinate + Formaldehyde + N(6)-methyl-L-lysyl(9)-[histone H3] (rxn54817)
- S-Adenosyl-L-methionine + N(6),N(6)-dimethyl-L-lysyl(9)-[histone H3] <=> S-Adenosyl-homocysteine + H+ + N(6),N(6),N(6)-trimethyl-L-lysyl(9)-[histone H3] (rxn54841)